DGKZ, diacylglycerol kinase, zeta (Macaca mulatta)
==================================================

Lipid-related gene in the LIPID MAPS Proteome Database (LMP014012). Gene ID 713198.

Alternate names: diacylglycerol kinase, zeta; diacylglycerol kinase, zeta 104kDa;
Map Location: chromosome:14